Curated chemical-gene interactions, Comparative Toxicogenomics Database
Organism: Homo sapiens

Interactions in context:
- PEPD protein results in increased metabolism of the compound (PMID 17377743)

Compound: prophalan (MeSH C526265)
